Reaction: (S)-8-oxocitronellyl enol:NADP+ oxidoreductase
KEGG reaction R12518

[Equation]
(6E)-8-Oxogeranial + NADPH + H+ <=> (S)-8-Oxocitronellyl enol + NADP+

[Compounds]
- NADPH (C00005, C21H30N7O17P3)
- NADP+ (C00006, C21H29N7O17P3)
- H+ (C00080, H)
- (6E)-8-Oxogeranial (C17622, C10H14O2)
- (S)-8-Oxocitronellyl enol (C22225, C10H16O2)

[Pathways]
- Monoterpenoid biosynthesis (map00902)
- Metabolic pathways (map01100)
- Biosynthesis of secondary metabolites (map01110)

[Enzymes]
- (S)-8-oxocitronellyl enol synthase (EC 1.3.1.122)

[Orthologs]
- (S)-8-oxocitronellyl enol synthase (CrISY, K20144)
